Pathway figure: CD47 in regulating hepatic sinusoidal function and cellular senescence
Paper: CD47-mediated regulation of glucose and lipid metabolism: implications for the pathogenesis of MASLD. Xinru Jiang, et al. Front Endocrinol (Lausanne). 2025;16(NA). PMC12234329, F2
Text mining of the figure suggests these Homo sapiens genes: SIRPA, CD47, CCL2, VEGFB, RHO, PPARA, TEAD4, CCL3, CDK4, CDK6, NOX1, E2F1

Caption: The role of CD47 in regulating hepatic sinusoidal function and cellular senescence. (1) liver sinusoidal endothelial cells (LSECs) play a pivotal role in maintaining sinusoidal homeostasis, supporting the normal function of hepatic stellate cells (HSCs) and macrophages. Under physiological conditions, LSECs exhibit anti-inflammatory and anti-fibrotic properties. However, phenotypic alterations in LSECs can lead to HSC activation and exacerbate macrophage infiltration. The maintenance of LSEC phenotype stability is dependent on nitric oxide (NO). The binding of TSP1 to CD47 inhibits vascular endothelial growth factor receptor 2 (VEGFR2) activation and its downstream signaling, reducing NO production. This, in turn, induces LSEC defenestration through myosin activation via the Rho-ROCK pathway. Additionally, studies suggest that targeting CD47 can modulate macrophage and HSC function via pathways such as Signal regulatory protein alpha (SIRPα) and YAP/TEAD4, thereby reducing hepatic inflammatory infiltration and fibrosis. (2) Aging contributes to the progression of metabolic dysfunction-associated steatotic liver disease (MASLD)/metabolic dysfunction-associated steatohepatitis (MASH) through various mechanisms, including its effects on hepatic glycolipid metabolism, mitochondrial function, and intrahepatic cellular processes. The interaction between TSP1 and CD47 influences the pRb-E2F1 and p53 pathways, thereby regulating the cell cycle. Nuclear factor-κB (NF-κB), a central regulator of inflammatory responses, is also modulated by CD47, with CD47 levels positively correlated with NF-κB expression. LSEC, liver sinusoidal endothelial cell;TSP1, thrombospondin-1; eNOS, endothelial nitric oxide synthase;NO, nitric oxide;cGMP, cyclic guanosine monophosphate;Rho, Ras homolog (GTPase);Rock, Rho-associated, coiled-coil-containing protein kinase;CCL2, C-C motif chemokine ligand 2;TNFα, tumor necrosis factor alpha;IL-1, interleukin-1;IL6, interleukin-6;NF-κB, nuclear factor-κB;PPARα, peroxisome proliferator-activated receptor alpha;HSC, hepatic stellate cell;TGFβ, transforming growth factor beta;MIP-2, macrophage inflammatory protein 2;MCP-1, monocyte chemoattractant protein 1;CCL3, C-C motif chemokine ligand 3;YAP1, Yes-associated protein 1;TEAD1, TEA domain transcription factor 1;Col1a1, collagen I chain;α-SMA, alpha-smooth muscle actin;SIRPα, signal regulatory protein alpha; ECM, extracellular matrix; CDK4, cyclin-dependent kinase 4; CDK6, cyclin-dependent kinase 6; E2F1, E2F transcription factor 1; pRb, phosphorylated Rb; NOX-1, NADPH oxidase 1; p53, tumor protein p53; Image created using the www.biorender.com
